Organism: Homo sapiens

Regulation collected from pathway and interaction resources:
- Binding partners, no direction known: DDB1+DDB2 [SPIKE; PMID 15882621]; HMGB1 [SPIKE; PMID 19446504]

Intercellular roles and location: intracellular

Target: CETN2+RAD23B+XPC
Identifier: complex of P41208_P54727_Q01831